Ecoli-GEM: Intracellular demand
Organism: Escherichia coli str. K-12 substr. MG1655
6 reactions.

Boundary reactions, cytosol, leaves the system: P-Cresol; 5'-deoxyribose; Aminoacetaldehyde; S-Adenosyl-4-methylthio-2-oxobutanoate; (2R,4S)-2-methyl-2,3,3,4-tetrahydroxytetrahydrofuran; Oxamate.